Pathway: glycine biosynthesis
Organism: Chlamydia trachomatis serovar A (strain ATCC VR-571B / DSM 19440 / HAR-13)

Class: Amino-acid biosynthesis

Sub-pathway: glycine from L-serine
Step 1 of 1: Serine hydroxymethyltransferase, gene glyA (CTA_0472), UniProt Q3KLR8, EC 2.1.2.1
  (6R)-5,10-methylene-5,6,7,8-tetrahydrofolate + glycine + H2O = (6S)-5,6,7,8-tetrahydrofolate + L-serine [RHEA:15481]
  Cofactors: pyridoxal 5'-phosphate
  Location: Cytoplasm
  Function: Catalyzes the reversible interconversion of serine and glycine with tetrahydrofolate (THF) serving as the one-carbon carrier. This reaction serves as the major source of one-carbon groups required for the biosynthesis of purines, thymidylate, methionine, and other important biomolecules. Also exhibits THF-independent aldolase activity toward beta-hydroxyamino acids, producing glycine and aldehydes, via a retro-aldol mechanism.
  Evidence for the pathway: by sequence model
